Pathway: retinol metabolism
Organism: Callithrix jacchus (White-tufted-ear marmoset) (Simia Jacchus)

Class: Cofactor metabolism

Member: Cytochrome P450 1A2, gene CYP1A2, UniProt O77810, EC 1.14.14.1, 4.2.1.152
  an organic molecule + reduced [NADPH--hemoprotein reductase] + O2 => an alcohol + oxidized [NADPH--hemoprotein reductase] + H2O + H(+) [RHEA:17149]
  17beta-estradiol + reduced [NADPH--hemoprotein reductase] + O2 => 2-hydroxy-17beta-estradiol + oxidized [NADPH--hemoprotein reductase] + H2O + H(+) [RHEA:47212]
  17beta-estradiol + reduced [NADPH--hemoprotein reductase] + O2 => 4-hydroxy-17beta-estradiol + oxidized [NADPH--hemoprotein reductase] + H2O + H(+) [RHEA:47280]
  estrone + reduced [NADPH--hemoprotein reductase] + O2 => 2-hydroxyestrone + oxidized [NADPH--hemoprotein reductase] + H2O + H(+) [RHEA:47208]
  estrone + reduced [NADPH--hemoprotein reductase] + O2 => 4-hydroxyestrone + oxidized [NADPH--hemoprotein reductase] + H2O + H(+) [RHEA:47292]
  cholesterol + reduced [NADPH--hemoprotein reductase] + O2 => 25-hydroxycholesterol + oxidized [NADPH--hemoprotein reductase] + H2O + H(+) [RHEA:50256]
  all-trans-retinol + reduced [NADPH--hemoprotein reductase] + O2 => all-trans-retinal + oxidized [NADPH--hemoprotein reductase] + 2 H2O + H(+) [RHEA:42092]
  all-trans-retinal + reduced [NADPH--hemoprotein reductase] + O2 => all-trans-retinoate + oxidized [NADPH--hemoprotein reductase] + H2O + 2 H(+) [RHEA:42088]
  (5Z,8Z,11Z,14Z)-eicosatetraenoate + reduced [NADPH--hemoprotein reductase] + O2 => (14R,15S)-epoxy-(5Z,8Z,11Z)-eicosatrienoate + oxidized [NADPH--hemoprotein reductase] + H2O + H(+) [RHEA:49860]
  (5Z,8Z,11Z,14Z)-eicosatetraenoate + reduced [NADPH--hemoprotein reductase] + O2 => (14S,15R)-epoxy-(5Z,8Z,11Z)-eicosatrienoate + oxidized [NADPH--hemoprotein reductase] + H2O + H(+) [RHEA:49856]
  (5Z,8Z,11Z,14Z,17Z)-eicosapentaenoate + reduced [NADPH--hemoprotein reductase] + O2 => (17R,18S)-epoxy-(5Z,8Z,11Z,14Z)-eicosatetraenoate + oxidized [NADPH--hemoprotein reductase] + H2O + H(+) [RHEA:39779]
  (4Z,7Z,10Z,13Z,16Z,19Z)-docosahexaenoate + reduced [NADPH--hemoprotein reductase] + O2 => (19R,20S)-epoxy-(4Z,7Z,10Z,13Z,16Z)-docosapentaenoate + oxidized [NADPH--hemoprotein reductase] + H2O + H(+) [RHEA:52120]
  (5S)-hydroperoxy-(6E,8Z,11Z,14Z)-eicosatetraenoate => 5-oxo-(6E,8Z,11Z,14Z)-eicosatetraenoate + H2O [RHEA:48632]
  (12S)-hydroperoxy-(5Z,8Z,10E,14Z)-eicosatetraenoate => 12-oxo-(5Z,8Z,10E,14Z)-eicosatetraenoate + H2O [RHEA:37947]
  (15S)-hydroperoxy-(5Z,8Z,11Z,13E)-eicosatetraenoate => 15-oxo-(5Z,8Z,11Z,13E)-eicosatetraenoate + H2O [RHEA:48636]
  (13S)-hydroperoxy-(9Z,11E)-octadecadienoate => 13-oxo-(9Z,11E)-octadecadienoate + H2O [RHEA:48716]
  (5Z,8Z,11Z,14Z)-eicosatetraenoate + reduced [NADPH--hemoprotein reductase] + O2 => 13-hydroxy-(5Z,8Z,11Z,14Z)-eicosatetraenoate + oxidized [NADPH--hemoprotein reductase] + H2O + H(+) [RHEA:52292]
  (5Z,8Z,11Z,14Z)-eicosatetraenoate + reduced [NADPH--hemoprotein reductase] + O2 => 19-hydroxy-(5Z,8Z,11Z,14Z)-eicosatetraenoate + oxidized [NADPH--hemoprotein reductase] + H2O + H(+) [RHEA:39759]
  (9Z,12Z)-octadecadienoate + reduced [NADPH--hemoprotein reductase] + O2 => 11-hydroxy-(9Z,12Z)-octadecadienoate + oxidized [NADPH--hemoprotein reductase] + H2O + H(+) [RHEA:52284]
  Cofactors: heme
  Location: Endoplasmic reticulum membrane; Peripheral membrane protein. Microsome membrane; Peripheral membrane protein
  Function: A cytochrome P450 monooxygenase involved in the metabolism of various endogenous substrates, including fatty acids, steroid hormones and vitamins. Mechanistically, uses molecular oxygen inserting one oxygen atom into a substrate, and reducing the second into a water molecule, with two electrons provided by NADPH via cytochrome P450 reductase (NADPH--hemoprotein reductase). Catalyzes the hydroxylation of carbon-hydrogen bonds. Exhibits high catalytic activity for the formation of hydroxyestrogens from estrone (E1) and 17beta-estradiol (E2), namely 2-hydroxy E1 and E2. Metabolizes cholesterol toward 25-hydroxycholesterol, a physiological regulator of cellular cholesterol homeostasis. May act as a major enzyme for all-trans retinoic acid biosynthesis in the liver. Catalyzes two successive oxidative transformation of all-trans retinol to all-trans retinal and then to the active form all-trans retinoic acid. Primarily catalyzes stereoselective epoxidation of the last double bond of polyunsaturated fatty acids (PUFA), displaying a strong preference for the (R,S) stereoisomer. Catalyzes bisallylic hydroxylation and omega-1 hydroxylation of PUFA. May also participate in eicosanoids metabolism by converting hydroperoxide species into oxo metabolites (lipoxygenase-like reaction, NADPH-independent). Plays a role in the oxidative metabolism of xenobiotics. Catalyzes the N-hydroxylation of heterocyclic amines and the O-deethylation of phenacetin. Metabolizes caffeine via N3-demethylation.
  Evidence for the pathway: by similarity
